Organism: Acidiphilium cryptum (strain JF-5)

Member: Formate--tetrahydrofolate ligase, gene fhs (Acry_2767), UniProt A5G276, EC 6.3.4.3
  (6S)-5,6,7,8-tetrahydrofolate + formate + ATP = (6R)-10-formyltetrahydrofolate + ADP + phosphate [RHEA:20221]
  Evidence for the pathway: by sequence model
Member: Bifunctional protein FolD, gene folD (Acry_2656), UniProt A5G1W5, EC 1.5.1.5, 3.5.4.9
  (6R)-5,10-methylene-5,6,7,8-tetrahydrofolate + NADP(+) = (6R)-5,10-methenyltetrahydrofolate + NADPH [RHEA:22812]
  (6R)-5,10-methenyltetrahydrofolate + H2O = (6R)-10-formyltetrahydrofolate + H(+) [RHEA:23700]
  Function: Catalyzes the oxidation of 5,10-methylenetetrahydrofolate to 5,10-methenyltetrahydrofolate and then the hydrolysis of 5,10-methenyltetrahydrofolate to 10-formyltetrahydrofolate.
  Evidence for the pathway: by sequence model
Member: Serine hydroxymethyltransferase, gene glyA (Acry_2123), UniProt A5G0E0, EC 2.1.2.1
  (6R)-5,10-methylene-5,6,7,8-tetrahydrofolate + glycine + H2O = (6S)-5,6,7,8-tetrahydrofolate + L-serine [RHEA:15481]
  Cofactors: pyridoxal 5'-phosphate
  Location: Cytoplasm
  Function: Catalyzes the reversible interconversion of serine and glycine with tetrahydrofolate (THF) serving as the one-carbon carrier. This reaction serves as the major source of one-carbon groups required for the biosynthesis of purines, thymidylate, methionine, and other important biomolecules. Also exhibits THF-independent aldolase activity toward beta-hydroxyamino acids, producing glycine and aldehydes, via a retro-aldol mechanism.
  Evidence for the pathway: by sequence model

Pathway: tetrahydrofolate interconversion (one-carbon metabolism) in Acidiphilium cryptum (strain JF-5).
